FER1L6-AS2 (Homo sapiens): relations recorded in Comparative Toxicogenomics Database

FER1L6-AS2 is affected by Resveratrol [PMID 23557933].